Pathway figure: High-Throughput Drug Screening of the DPC4 Tumor-Suppressor Pathway in Human Pancreatic Cancer Cells
Paper: High-Throughput Drug Screening of the DPC4 Tumor-Suppressor Pathway in Human Pancreatic Cancer Cells. Taylor A. Sohn, et al. Ann Surg. 2001 May;233(5):696-703. PMC1421310, F3

Caption: Figure 3. Compound screening procedure. Cells were plated on 96-well plates. A single drug from the library was added to a single well on each of three 96-well plates. The three plates contained (A) cells alone plus compound, to identify agonists, (B) cells alone plus compound plus low-dose transforming growth factor-β (TGFβ; 0.06 ng/mL), to identify synergists, and (C) cells alone plus compound plus high-dose TGFβ (0.5 ng/mL), to stimulate the reporter maximally and identify inhibitors.
